Reaction: acetate + 1-Alkyl-sn-glycero-3-phosphocholine = 2-Acetyl-1-alkyl-sn-glycero-3-phosphocholine + H2O
Not balanced or not checked.
Compounds:
- acetate (MNXM26; chebi:30089), C2H3O2, charge -1, SMILES CC(=O)[O-]
- 1-Alkyl-sn-glycero-3-phosphocholine (MNXM727579; seedM:cpd02649), C8H19NO6P*, charge 0, SMILES [*]OC[C@@H](O)COP(=O)([O-])OCC[N+](C)(C)C
- 2-Acetyl-1-alkyl-sn-glycero-3-phosphocholine (MNXM732196; seedM:cpd02803), C10H21NO7P*, charge 0, SMILES [*]OC[C@H](COP(=O)([O-])OCC[N+](C)(C)C)OC(C)=O
- H2O (WATER; mnx:WATER), H2O, charge 0, SMILES [H]O[H]

The same reaction in each source database:
- ModelSEED: H2O + 2-Acetyl-1-alkyl-sn-glycero-3-phosphocholine = Acetate + H+ + 1-Alkyl-sn-glycero-3-phosphocholine

Names: 1-Alkyl-2-acetyl-sn-glycero-3-phosphocholine acetohydrolase; R04452; 1-alkyl-2-acetylglycerophosphocholine esterase
EC numbers: 3.1.1.47 (1-alkyl-2-acetylglycerophosphocholine esterase)
Source identifiers: ModelSEED rxn03077
MetaNetX MNXR145895
